Deposition of Energy leads to Increase, Cell Proliferation
Key event relationship 2814, AOP-Wiki
Upstream event: Deposition of Energy
Downstream event: Increase, Cell Proliferation

Taxa (evidence): human (low), mouse (high), rat (moderate), rabbit (moderate)
Life stages: All life stages (high)
Sex: Unspecific (high)

Part of:
- Deposition of energy leading to occurrence of cataracts (AOP 478)

Description:
Energy can be deposited onto biomolecules stochastically from various forms of radiation (both ionizing and non-ionizing). As radiation passes through an organism, it loses energy; in the process it can potentially cause direct and indirect molecular-level damage. The extent of damage occurs at various levels depending on ionization and non-ionization events (excitation of molecules). Energy deposition onto cells causes an alteration to a variety of cellular functions (BEIR, 1990). Under homeostatic conditions, cells duplicate at a rate set by the speed of the cell cycle. Any disruption in regulators of the cell cycle can result in cellular transformation (Lee & Muller, 2010). Cell proliferation rates can be altered via deposited energy-induced genetic alterations, signaling pathway activation, and increased production of growth factors (Reynolds & Schecker, 1995; Liang et al., 2016; Vigneux et al., 2022).
Proliferative rates increase for cells when genes that regulate this activity are altered in such a way that they are either encouraging or unable to discourage replication. Oncogenes promote abnormal proliferation and can be turned on by genetic mutations. These types of mutations are known to occur when cells are exposed to ionizing radiation (Reynolds & Schecker, 1995). Tumor suppressor genes operate to slow unregulated cell proliferation (Lee & Muller, 2010). The suppressor protein p53 is associated with delays in cell cycle progression at G1, reducing the speed of cell proliferation (Khan & Wang, 2022). These genes can also be prevented from performing their function via radiation-induced alterations. When p53 is inactivated, this can cause a cell to pass through the G1 checkpoint, even when elements within the cell are damaged (Reynolds & Schecker, 1995). Other cell cycle checkpoints can also be activated by energy deposition via ionizing radiation, including G2/M and intra S stages. Transient arrests are linked with low dose exposures, though high doses can make the change permanent (Khan & Wang, 2022).

Evidence collection:
The strategy for collating the evidence to support the relationship is described in Kozbenko et al 2022. Briefly, a scoping review methodology was used to prioritize studies based on a population, exposure, outcome, endpoint statement.

Weight of evidence:
Overall Weight of Evidence: Moderate

Biological plausibility:
The biological plausibility of the relationship between deposited energy leading to increased proliferation of cells is moderately supported by the literature. The deposition of energy, such as that from ionizing radiation, starting at doses of <0.5 Gy for in vivo and >2 Gy for in vitro has been shown to induce changes in cell proliferation (Uwineza et al., 2019; Hamada & Sato, 2016; Hamada, 2017a; Ainsbury et al., 2016). Rabbit, human, and rat models and many cell types have been used to support this connection. Increased cell proliferation is induced via energy deposition through a poorly understood mechanism of signalling changes and gene expression alterations. The evidence supporting the connection spans multiple life stages and sexes, though no observable differences can be delineated between the groups (Markiewicz et al., 2015; Fujimichi & Hamada, 2014; Worgul et al., 1986; Richards, 1966; Barnard et al., 2022; Riley et al., 1989; von Sallmann, 1952; Soderberg et al., 1986; Ramsell & Berry, 1966; Treton & Courtois, 1981).
One of the main cell-related changes that can occur as a result of energy deposition is changes in gene expression. This is an event that then causes cell proliferation to increase. Energy deposition via stressors, such as ionizing radiation, increase cell proliferation through the inactivation of tumor suppressor genes and oncogene activation. Activated oncogenes can increase cell proliferation while the inactive suppressor genes are unable to regulate this change. Cyclin-D1, an oncogene protein, has been linked to shortened times between G1 and S stages of the cell cycle when found in excess in the cell (Reynolds & Schecker, 1995).
Other events also occur within the organism that contribute to increased proliferation following energy deposition. Alterations in cell growth factor genes such as MAPK1, as a result of deposited energy, can also cause increased proliferation rates in LECs (Vigneux et al., 2022). The mitogen-activated protein kinases/extracellular signal-regulated kinase (MAPK/ERK) and phosphatidylinositol 30-kinase (PI3K/AKT) signalling pathways are anti-apoptotic, with the former being essential for G2 checkpoint arrest (Hein et al., 2014). PI3K/AKT signalling is altered by growth factors and hindered by tumor suppressors (Dillon et al., 2007). MAPK/ERK and PI3K/AKT signalling pathways are both activated by energy deposition, such as ionizing radiation, and this has been shown to increase cell proliferation in human lung fibroblast cells. (Liang et al., 2016). PI3K is turned on by the increased growth factor levels and suppressor gene downregulation (Lee & Muller, 2010). This then signals down the pathway until it reaches AKT. AKT turns on the MAPK/ERK pathway, which induces increased cell proliferation, though the exact mechanism by which this happens is still uncertain (Liang et al., 2016).

Empirical evidence:
The empirical evidence relating to this KER strongly supports the relationship between the deposition of energy and increased cell proliferation. A variety of cell growth changes have been used to measure this relationship, including mitotic activity and the presence of proliferative markers. The data comes from a mix of in vivo and in vitro studies on mice, rats, rabbits, and human, with space-related radiation types such as γ-rays, UV, or X-rays (Markiewicz et al., 2015; Bahia et al., 2018; Fujimichi & Hamada, 2014; Worgul et al., 1986; Richards, 1966; Barnard et al., 2022; Riley et al., 1989; von Sallmann, 1952; Soderberg et al., 1986; Andley et al., 1994; Ramsell & Berry, 1966; Treton & Courtois, 1981).
Dose Concordance
High evidence exists to support dose response between energy deposition and increased cell proliferation. There is much available evidence to support this relationship using the lens of the eye.
Mitotic activity changes can be observed in vivo starting at 2 Gy neutron and 3 Gy X-ray exposures. With X-ray doses up to 1 Gy, no mitotic change in lens epithelial cells is observed. At 3 Gy, there is a ~0.5%/day change in mitosis, and this increases linearly to ~2.25% at 10 Gy (Riley et al., 1989). With a 3.5 Gy and 10 Gy dose, mitotic lens cells increased to about ~35% and ~45% relative to control treatment groups, respectively. Similarly, lens cells irradiated with 1 Gy argon ions had ~30% of cells undergoing mitosis (Worgul et al., 1986). In this study, mitotic activity in lens epithelial cells reached a peak at ~3 fold of the normal range after single 2 Gy neutron irradiation, in contrast to ~2-fold after single 4 Gy X-ray irradiation. When doses are administered in fractions, mitotic activity reached its peak at 2x normal range after neutron exposure and 3x after X-ray exposure. Whole lenses irradiated with neutrons showed a 6-fold increase in proliferating cells compared to X-irradiated cells. Irradiation of smaller areas wthin lens cells resulted in a smaller increase in mitotic activities (Richards, 1966). In another study, it was shown that lens epithelium were displaying 69% higher levels of proliferating cells than the control following an in vivo 10 Gy X-ray exposure (Ramsell & Berry, 1966). Unscheduled synthesis, as measured by the number of grains in non-S phase cells and defined as an excess in the normal duplication of the genome prior to mitosis, increased in the lens epithelium to 8.3x control following in vivo exposure to 6 kJ/m2 of UV (Soderberg et al., 1986). In vitro [3H]-thymidine incorporation in lens epithelial cells following 250 J/m2 UV was 6.46x control levels (Andley et al., 1994). 72 weeks post 50 J/m2 UV exposure, the epithelio-distal region lens cells reached 5.3x control’s grains/nuclei and the epithelio-central region cells reached 11x control using an in vitro model. The treatment group for the mitotic zone reached 2.4x control (Treton & Courtois, 1981).
An increase in the in vivo incorporation of the cell proliferation marker EdU was observed in lens cells following X-ray exposure of 0.05 Gy or higher. This then decreased following exposure to 1 Gy. Cells in the lens transition zone had 2x more EdU+ cells following 0.05 Gy, compared to the control. This increased linearly to 13x control levels following 0.25 Gy. Lens cells in the germination zone increased 5x when exposed to 0.25 Gy. Cells in both zones returned to control levels at doses of 1 Gy and above (Markiewicz et al., 2015).
Indirect assessment of cell proliferation through measurement of cell number, following exposure of immortalized human lens epithelial cells to X-rays from 0.01- 5 Gy showed the number of cells increased at 0.01 Gy with levels 1.5x above the control. At 0.5 Gy and above, the in vitro lens epithelial cell number decreased towards control levels (Bahia et al., 2018). Another in vitro study examined the amount of the epithelium area covered in the lens, finding that it remained consistent with control groups up to 2 Gy, and increased significantly at doses ≥2 Gy, remaining above 1.5x control. The number of colonies considered large (mean control area + 2 standard deviations) also increased at doses above 2 Gy after remaining near control levels at lower doses (Fujimichi & Hamada, 2014).
Time Concordance
High evidence exists to support time response between energy deposition and increased cell proliferation. Most studies show increased proliferation occurring at varied time points following the initial incidence of energy deposition, with most evidence being from high (≥2 Gy) doses of ionizing radiation exposure.
In examining, mitotic activities within in vivo lens cells irradiated with 1 Gy 40-Ar and 3.5 Gy X-ray, a suppression of proliferating cells was observed at 1-day post-irradiation, followed by an overshoot from control levels as early as day 3 and then a decline ~3 weeks post-irradiation (Worgul et al., 1986). Mitotic activity in another in vivo study reached peak at ~ 13 days post following irradiation from a single 2 Gy neutron source and 7 days after a single 4 Gy X-irradiation for lens epithelial cells. Activity reached normal or below normal range 14 days to ~1-month post-exposure. When administered in fractioned doses, activity peaked at 5-7 days post neutron exposure and 3-5 days post X-irradiation (Richards, 1966). Lens cell mitotic levels at 29 days post in vivo irradiation were ~15% higher than seen at time zero, following 1.25 Gy neutron exposure (Riley et al., 1989). After in vivo exposure to 2 Gy neutron radiation, there was an increase in mitotic activity starting within 4 hrs post exposure and occurring in up to ~45% of the lens cell population. Cells exposed to 10 Gy X-rays showed a similar trend, but only in up to ~27.5% of cell population (Riley et al., 1988). There was no response to the in vitro 15 Gy X-ray exposure up until 6 days post-irradiation, when the mitotic response reached 150 mitoses/lens epithelial cell. 12 days post-irradiation, the mean score was about 345 mitoses/cell while control remained at 0 mitoses/cell for the whole testing period (von Sallmann, 1952).
Essentiality
Moderate evidence exists to support the essentiality of energy deposition in the induction of cell proliferation. Since deposited energy initiates events immediately, its removal, also supports the essentiality of the key event. Studies that do not deposit energy are observed to have no downstream effects. in vivo No energy deposition, as seen in the control of experiments of many studies does not lead to proliferating cells (Worgul et al., 1986; von Sallmann, 1952; Richards, 1966). Similarly, shielding 40 – 60% of the lens from X-irradiation shows a decreased response, starting 1-2 weeks after in vivo exposure to 1400 r X-rays (Pirie & Drance, 1959).
Proliferation markers are also not incorporated into the cells at the same rate when no energy is deposited in cells. For example, within the lens transitional zone, 11 Edu+ cells/0.045mm2 were seen when exposed to 0.05 Gy X-rays, but only 5 EdU+cells/0.045 mm2 were detected in control groups. Similarly, the germinative zone of the lens displayed 28 Edu+cells/0.045 mm2 when exposed to 0.25 Gy, 4x the number EdU+ cells for control (Markiewicz et al., 2015).
Cell numbers are not significantly increased when energy deposition does not occur. Control lens epithelium samples had 2.8x105 cells/ml, 0.8x the 3.5x105 cells/ml seen when exposed in vitro to low dose rate 0.01 Gy X-rays (Bahia et al., 2018). Lens epithelium cell area coverage reached 27 mm2 after 2 Gy of in vitro X-rays, but only 18 mm2 for control (Fujimichi & Hamada, 2014).

Uncertainties and inconsistencies:
-
Exposure to radiation has been associated with the arrest of the cell cycle (Khan & Wang, 2022; Hein et al., 2014; Wang et al., 2018; Turesson et al., 2003). The cell cycle function is associated with the cell’s ability to undergo mitosis and generate additional cells (Khan & Wang, 2022; Reynolds & Schecker, 1995). Radiation turns on cell cycle checkpoints, causing cycle arrest (Wang et al., 2018; Turesson et al. 2003). When the cycle is arrested, cells are unable to progress to the next stage, meaning that any cells not in the mitotic phase would then be unable to proliferate (Hein et al., 2014; Khan & Wang, 2022). Several studies show doses as low as 10 mGy (of alpha particle irradiation on human fibroblast cells) leading to less proliferation than control groups (Khan & Wang, 2022). Other studies found that proliferation was either increased or decreased based on the time since irradiation. In the earlier stages, 4 to 7 days post-irradiation, there was a decrease in cell proliferation (von Sallmann et al., 1955; Barnard et al., 2022). During this time, larger radiation doses led to a larger decrease. After this point, cell proliferation began to increase and larger radiation doses led to increased proliferation (rabbits, 125, 250, 500, 1000, 2000 rep) (von Sallmann et al., 1955). Pirie and Drance also found a similar effect, but they noted a continued decrease in proliferation after the increase seen by von Sallmann et al. (1959).
-
Furthermore, LECs also see inconsistent results in radiation effects, with some radiation exposed cells forming colonies through excessive proliferation and others becoming inactivated or dead. This inactivation involves a long-term cell cycle arrest that is nonpermanent but does prevent proliferation from occurring (Fujimichi & Hamada, 2014). However, a subpopulation of LECs demonstrated increased sensitivity to radiation induced premature senescence and therefore, a cessation of proliferation for any cells not in mitosis (Hamada, 2017b).

Known modulating factors:
N/A
Modulating Factor (MF) | MF Specification | Effect(s) on the KER | Reference(s)
| | |

Quantitative understanding:
The following tables provide representative examples of the relationship, unless otherwise indicated, all data is significantly significant. It is widely accepted that the deposition of energy, at all doses, results in immediate ionization events, followed by downstream events.
Dose Concordance
Reference | Experimental Description | Results
Worgul et al., 1986 | In vivo, rats received head-only exposure to 3.5-10 Gy X-rays or 1 Gy 40Ar ions with nucleotide analog incorporation of [3H]-TdR for mitotic activity assay. | In the germinative zone of the rat lens epithelium, all radiation types resulted in an initial decrease in mitotic activity followed by an increase in mitosis by 1-week post-irradiation. However, X-ray radiation from 3.5-10 Gy did not consistently produce greater mitosis at higher doses, with the largest increase in mitosis (2.2x above control) occurring at 6 Gy after 3 days. At 5 days after 1 Gy irradiation with argon, mitosis was 1.6x above the control.
Richards, 1966 | In vivo, mice received head-only exposure to 1 or 2 Gy neutron or 4 or 8 Gy X-ray with Lilly's hematoxylin and Feulgen staining to detect mitosis. Fractionated doses were also given with each radiation type. | Mitotic activity in lens epithelia initially decreased after both radiation types and all doses but were increased by 1 week. X-ray irradiation increased mitosis 2.2x above the control after 4 Gy and 1.8x after 8 Gy. However, fractionated X-ray doses at 8 or 9 Gy showed higher mitotic activity than the 4 Gy dose. Neutron irradiation increased mitosis 2.7x above the control after 1 Gy and 3.1x after 2 Gy. However, fractionated neutron doses at 2.25 Gy resulted in lower increases than the 1 Gy dose.
Markiewicz et al., 2015 | In vivo, mice received whole-body exposure to 50-2000 mGy X-rays with an EdU incorporation assay to determine proliferative activity. | Mice lenses exposed in vivo to 0-2000 mGy X-rays showed an approximately linear increase in EdU-positive cells (indicative of increased cell proliferation) which peaked at a dose of 250 mGy, 13x control.
Fujimichi & Hamada, 2014 | In vitro, human lens epithelial cells exposed to 0-6 Gy X-rays with stereomicroscopy to determine colony size, increased size considered proliferative. | Human LECs exposed to 0-6 Gy X-rays showed a gradual increase in mean colony size that began to plateau after 4 Gy, reaching 2.4x control at the maximum dose.
Bahia et al., 2018 | In vitro, human lens epithelial cells exposed to 0.01-5 Gy X-rays with trypan blue exclusion assay for cell counting. Dose rates of either 1.62 cGy/min or 38.2 cGy/min were used. | There was a ~1.5-fold increase in cell number after 0.01, 0.02 and 0.25 Gy X-ray exposure at both the high and low dose rates, with 0.02 Gy being the peak number of cells. The cell numbers were relatively similar to the unexposed cells after exposed to 0.5, 2 and 5 Gy.
Riley et al., 1989 | In vivo, rats received head-only exposure to 0-10 Gy X-rays or head-and-tail exposure to 1.25-2 Gy neutrons with stained and counted cells to determine mitotic activity. Wounding was performed at 28-36h post-irradiation to stimulate mitogenesis. | Immediately following irradiation, a large decrease in mitotic activity occurs. Subsequently, X-ray exposure up to 1 Gy shows no change but at 3 Gy there is a ~0.5%/day increase in mitosis. This increases to ~2.25% at 10 Gy. This is a linear increase with dose.
Treton & Courtois, 1981 | In vitro, rat lens epithelial cells exposed to 50 J/m2 UV with [3H]-Thymidine incorporation as proliferation assay. | 72 weeks following 50 J/m2 UV exposure the epithelio-distal region treatment group has 1.33 grains/nuclei, 5.3x control's 0.25 grains/nuclei. The epithelio-central treatment group has 11x control. The treatment group in the mitotic zone has 2.4x control.
Andley et al., 1994 | In vitro, rabbit lens epithelial cells exposed to 250 J/m2 UVB with [3H]-Thymidine incorporation into newly synthesized cells marking proliferation. | There is a 6.46x control increase in [3H]-Thymidine labelled cells when treated with 250 J/m2 UVB.
Ramsell & Berry, 1966 | In vivo, rabbit lenses were exposed to 10 Gy X-rays with Feulgen staining to detect mitosis. | The 10 Gy X-ray irradiated lens epithelium had a mitosis level that is 169% that of non-irradiated control levels.
Soderberg et al., 1986 | In vivo, rat eyes were exposed to 6 kJ/m2 UV with the mean number of grains per non-S-phase nucleus in a section used as a proliferation assay. | There is an 8.3x increase of nuclei with unscheduled synthesis in 6 kJ/m2 UV treated cell compared to control.
Time Concordance
Reference | Experimental Description | Results
Riley et al., 1988 | In vivo, mice received head-only exposure to 2 Gy neutrons or 10 Gy X-rays with nucleotide analog incorporation of [3H]-TdR for mitotic activity assay. Lenses were mechanically wounded at various times post-irradiation to stimulate mitogenesis. | In mice immediately exposed to radiation, wounding occurred between 1 h and 4 weeks post-irradiation. After each radiation type and dose, mitosis was first shown increased about 16 weeks post-wounding. For example, exposure to a single 2 Gy dose of neutrons increased the percent of labelled cells from ~12% (control) to ~45% at 24 weeks post-wounding in the central zone when wounding was done 4 weeks post-exposure. Similarly for 10 Gy of X-rays, the first peak in mitosis occurred 24 weeks post-wounding in the central zone, as mitosis increased from 12% (control) to 27% when wounding was done 4 weeks post-exposure.
Worgul et al., 1986 | In vivo, rats received head-only exposure to 3.5-10 Gy X-rays or 1 Gy 40Ar ions with nucleotide analog incorporation of [3H]-TdR for mitotic activity assay. | In rats immediately exposed in vivo to 1 Gy 40Ar, mitotic activity began to increase one day post-irradiation, reaching a peak seven days post-irradiation at 1.6x control.
Richards, 1966 | In vivo, mice received head-only exposure to 1 or 2 Gy neutron or 4 or 8 Gy X-ray with Lilly's hematoxylin and Feulgen staining to detect mitosis. Fractionated radiation was also given at similar doses. | In mice immediately exposed to radiation, mitotic activity reached peak at 13 days post-single 2 Gy neutron irradiation (3.1x above control), in contrast to 7 days after single 4 Gy X-irradiation (2.2x above control). Both types of radiation increased mitotic activity above the control as early as 3 days post-irradiation.
Riley et al., 1989 | In vivo, rats received head-only exposure to 0-10 Gy X-rays or 1.25-2 Gy neutrons with stained and counted cells to determine mitotic activity. Wounding was performed at 28-36h post-irradiation to stimulate mitogenesis. | Immediately following irradiation, rats showed an initial decrease in mitosis down to less than 10% of the control after 10 Gy. However, after 28 days the levels of mitosis had partially recovered after all X-ray doses and after 1.25 Gy of neutrons.
von Sallmann et al., 1955 | In vivo, 2- to 3-month-old male chinchilla rabbits had their ocular lenses irradiated with X-ray doses of 125, 250, 500, 1000, or 2000 r. Cell proliferation was determined by the mitoses in % of control eyes. | An initial decrease in mitosis was observed in rabbits immediately irradiated with X-rays. By 4-10 days mitosis was increased above the control, reaching a peak at 14 days post-irradiation of a 150% increase above the control at 2000 r.
von Sallmann, 1952 | In vitro, rabbit lens epithelium exposed to 1500 r of X-rays with Feulgen staining to detect mitosis. | In rabbits immediately irradiated with X-rays, there is no response to the 1500 r X-ray exposure up until 6 days post-irradiation. After this time, the mitotic response continues to increase linearly until 20 days post-exposure. At 12 days post-irradiation, the mean score is about 345 mitoses/cell. Control stays within the normal range of mitoses for the whole measurement period.
Pirie & Drance, 1959 | In vivo, 6-12-week-old Dutch rabbits had their right eyes exposed to 1400 r, with a dose rate of either 67 or 72 r/min. Mitosis was detected either through phase-contrast microscopy, or microscopy without phase contrast, depending on the specimen. | In rabbits immediately irradiated with X-rays, mitosis was completely reduced after 1 week. Mitosis subsequently increased up to 2.5x the control after 2- and 4-weeks post-irradiation. However, after 8 weeks, mitosis decreased to below control levels and continued to decrease until 36 weeks.

Feedback loops:
N/A

Taxonomic applicability:
This KER is plausible in all life stages, sexes, and organisms. The majority of the evidence is from in vivo adult mice and rats with no specificity on sex, as well as adult human in vitro models that do not specify sex.

References:
Ainsbury, E. A. et al. (2016), “Ionizing radiation induced cataracts: recent biological and mechanistic developments and perspectives for future research”, Mutation research. Reviews in mutation research, Vol. 770, Elsevier B.V., https://doi.org/10.1016/j.mrrev.2016.07.010
Andley, U. et al. (1994), “Modulation of lens epithelial cell proliferation by enhanced prostaglandin synthesis after UVB exposure”, Investigative Ophthalmology and Visual Science, Vol.35/2, Association for Research in Vision and Ophthalmology, Rockville, pp.374-381.
Bahia, S. et al. (2018), “Oxidative and Nitrative Stress-Related Changes in Human Lens Epithelial Cells Following Exposure to X-Rays", International Journal of Radiation Biology, Vol.94/4, Informa, London, https://doi.org/10.1080/09553002.2018.1439194.
Barnard, S. et al. (2022), “Lens epithelial cell proliferation in response to ionizing radiation”, Radiation Research, Vol. 197/1, Radiation Research Society, https://doi.org/10.1667/RADE-20-00294.1
BEIR V. (1990), “Health effects of exposure to low levels of ionising radiation”, National Research Council (US) Committee on Biological Effects of Ionizing Radiation (BEIR V), National Academic Press, Washington, https://doi.org/10.17226/1224.
Dillon, R., D. White and W. Muller. (2007), “The phosphatidyl inositol 3-kinase signaling network: implications for human breast cancer”, Oncogene, Vol.26, Nature, Portfolio, London, https://doi.org/10.1038/sj.onc.1210202.
Fujimichi, Y. and N. Hamada. (2014), “Ionizing irradiation not only inactivates clonogenic potential in primary normal human diploid lens epithelial cells but also stimulates cell proliferation in a subset of this population”, PLoS ONE, Vol.9/5, PLOS, San Francisco, https://doi.org/ 10.1371/journal.pone.0098154.
Hamada, N. (2017a), “Ionizing radiation sensitivity of the ocular lens and its dose rate dependence”, International Journal of Radiation Biology, Vol.93/10, Informa, London, https://doi.org/10.1080/09553002.2016.1266407.
Hamada, N. and T. Sato. (2016), “Cataractogenesis following high-LET radiation exposure”, Mutation Research - Reviews in Mutation Research, Vol.770/Pt B, Elsevier, Amsterdam, https://doi.org/10.1016/j.mrrev.2016.08.005.
Hein, A.L., M.M. Ouellette and Y. Yan. (2014), “Radiation-induced signaling pathways that promote cancer cell survival (Review)”, International Journal of Oncology, Vol.45, Spandidos Publications, Athens, https://doi.org/10.3892/ijo.2014.2614.
Khan, M.G.M. and Y. Wang. (2022), “Advances in the Current Understanding of How Low-Dose Radiation Affects the Cell Cycle”, Cells, Vol.11/356, MDPI, Basel, https://doi.org/10.3390/cells11030356.
Kozbenko, T. et al. (2022), “Deploying elements of scoping review methods for adverse outcome pathway development: a space travel case example”, International Journal of Radiation Biology, 1–12. https://doi.org/10.1080/09553002.2022.2110306
Lee, E. Y. and W.J. Muller. (2010), “Oncogenes and tumor suppressor genes”, Cold Spring Harbor perspectives in biology, Vol.2/10, Cold Spring Harbor Laboratory Press, Long Island, https://doi.org/10.1101/cshperspect.a003236.
Liang, X. et al. (2016), “Low-Dose Radiation Induces Cell Proliferation in Human Embryonic Lung Fibroblasts but not in Lung Cancer Cells: Importance of ERK1/2 and AKT Signaling Pathways”, Dose-Response, Vol. January-March, SAGE Publications, Thousand Oaks, https://doi.org/10.1177/1559325815622174.
Markiewicz, E. et al. (2015), “Nonlinear ionizing radiation-induced changes in eye lens cell proliferation, cyclin D1 expression and lens shape”, Open Biology, Vol.5/4, Royal Society, London, https://doi.org/10.1098/rsob.150011.
Pirie, A. and S. M. Drance (1959), “Modification of X-ray damage to the lens by partial shielding”, International Journal of Radiation Biology and Related Studies in Physics, Chemistry and Medicine, Vol. 1/3, Taylor & Francis, England, https://doi.org/10.1080/09553005914550391
Ramsell, T. and R. Berry. (1966), “Recovery from x-ray damage to the lens. The effects of fractionated x-ray doses observed in rabbit lens epithelium irradiated in vivo”, The British journal of radiology, Vol.39/467, British Institute of Radiology, London, https://doi.org/10.1259/0007-1285-39-467-853.
Reynolds, RJ. and J.A. Schecker. (1995), “Radiation, Cell Cycle, and Cancer”, Los Alamos Science, Vol.23, Los Alamos National Laboratory, Los Alamos, pp.51-89.
Richards, R. (1966), “Changes in lens epithelium after x-ray or neutron irradiation (mouse and rabbit)”, Transactions of the American Ophthalmological Society, Vol.64, American Ophthalmological Society, Rochester, pp.700-34.
Riley, E. et al. (1989), “Comparison of Recovery from Potential Mitotic Abnormality in Mitotically Quiescent Lens Cells after X, Neutron, and 56Fe Irradiations”, Radiation Research, Vol.119/2, Radiation Research Society, Indianapolis, https://doi.org/10.2307/3577616.
Riley, E., R. Miller and A. Lindgren. (1988), “Recovery of Murine Lens Epithelial Cells from Single and Fractionated Doses of X Rays and Neutrons”, Radiation Research, Vol.114, Radiation Research Society, Indianapolis, https://doi.org/10.2307/3577127.
Söderberg, P., B. Philipson and B. Lindström. (1986), “Unscheduled DNA synthesis in lens epithelium after in vivo exposure to UV radiation in the 300 nm wavelength region”, Acta Ophthalmologica, Vol.64/2, Wiley, Hoboken, https://doi.org/10.1111/j.1755-3768.1986.tb06894.x.
Turesson, I. et al. (2003), “Biological Response to Radiation Therapy”, Acta Oncologica, Vol.42/2, Taylor & Francis, Oxfordshire, https://doi.org/10.1080/02841860310004959.
Treton, J. and Y. Courtois. (1981), “Evolution of the distribution, proliferation and ultraviolet repair capacity of rat lens epithelial cells as a function of maturation and aging”, Mechanisms of Ageing and Development, Vol.15, Elsevier Ireland, Dublin, https://doi.org/10.1016/0047-6374(81)90134-2.
Uwineza, A. et al. (2019), “Cataractogenic load – A concept to study the contribution of ionizing radiation to accelerated aging in the eye lens”, Mutation Research - Reviews in Mutation Research, Vol.779, Elsevier, Amsterdam, https://doi.org/10.1016/j.mrrev.2019.02.004.
Vigneux, G. et al. (2022), “Radiation-Induced Alterations in Proliferation, Migration, and Adhesion in Lens Epithelial Cells and Implications for Cataract Development”, Bioengineering, Vol.9/29, MDPI, Basel, https://doi.org/10.3390/bioengineering9010029.
von Sallmann, L. (1952), “Experimental studies on early lens changes after roentgen irradiation III. Effect of X-radiation on mitotic activity and nuclear fragmentation of lens epithelium in normal and cysteine-treated rabbits”, Transactions of the American Ophthalmological Society, Vol.8, American Ophthalmological Society, Rochester, https://doi.org/10.1001/archopht.1952.01700030313005.
von Sallmann, L. et al. (1955), “Effects of high-energy particles, X-rays, and aging on lens epithelium”, A.M.A. Archives of Ophthalmology, Vol. 54/4, American Medical Association, United States, https://doi.org/10.1001/archopht.1955.00930020495003
Wang, J. S., H.J. Wang and H.L. Qian. (2018), “Biological effects of radiation on cancer cells”, Military Medical Research, Vol.5/1, Springer Nature, Berlin, https://doi.org/10.1186/s40779-018-0167-4.
Worgul, B., G. Merriam and C. Medvedovsky. (1986), “Accelerated heavy particles and the lens II. Cytopathological changes”, Investigative Ophthalmology and Visual Science, Vol.27/1, Association for Research in Vision and Ophthalmology, Rockville, pp.108-114.